glycerol-3-phosphate shuttle

Organism: Homo sapiens
Source: HumanCyc (gene list; steps from MetaCyc)

Identifier: PWY-6118-1

Genes (2): GPD1, GPD2
